Pathway figure: Function of Wnt signaling during synapse development and maintenance
Paper: Wnts in action: from synapse formation to synaptic maintenance. Ellen M. Dickins, et al. Front Cell Neurosci. 2013;7:162. PMC3819050, F1

Caption: A model for the function of Wnt signaling during synapse development and maintenance. (A) Target derived Wnt signals guide incoming axons and induce axon and growth cone remodeling by modulating the cytoskeleton. (B) Wnt signals directly to the axon through a divergent canonical pathway to stimulate the recruitment of presynaptic proteins resulting in the formation of synaptic boutons. (C) Wnt also signals directly to the postsynaptic dendrite through CaMKII to stimulate spine morphogenesis, postsynaptic protein recruitment and synaptic strength. (D) At mature synapses, Wnt signaling regulates synaptic function and maintenance.
